Schematic of rhythmic intestinal electrolyte transport during defecation in worms
Loss of the apical V-ATPase a-subunit VHA-6 prevents acidification of the intestinal lumen during a rhythmic behavior in C. elegans. Erik Allman, et al. Am J Physiol Cell Physiol. 2009 Nov;297(5):C1071-C1081. PMC2777397, F7

Schematic of rhythmic intestinal electrolyte transport during defecation in worms. Resting pH of the intestinal cell and the pseudocoelomic fluid that bathes the cell's basolateral surface is near a physiological norm of 7.4. Lumen of the intestine is acidic, with pH closer to 4. Cell-autonomous oscillatory calcium signaling involving activation of inositol 1,4,5-trisphosphate receptor (InsP3R) underlies the defecation pacemaker and triggers calcium inflow through the transient receptor potential melastatin channels GTL-1 and GON-2. A calcium wave propagates through the intestine, moving between adjacent intestinal cells through the gap junction protein INX-16. Elevations in calcium appear to cause the apical membrane to become permeable to protons, which enter the cell through an unknown mechanism. As protons flow down the transmembrane gradient, the cell acidifies and the lumen alkalinizes. In response to acidification and, perhaps, calcium as well, the Na+/H+ exchanger PBO-4/NHX-7 extrudes protons across the basolateral membrane. Protons trigger the first muscle contraction (pBoc) in the defecation motor program by binding to the muscle cell receptor PBO-5. Calcium returns to baseline levels in part through the activity of SCA-1 (SERCA), the endoplasmic reticular (ER) membrane ATPase, and pHi gradually recovers from acidification. This process likely involves Na+-H+ antiport and V-ATPase activities (see ) but does not require NHX-7, which acts in a signaling, rather than a homeostatic, pathway. Eventually, luminal pH reaches ∼4, at which point the cytoplasm begins to acidify slightly. We hypothesize that this occurs as a result of metabolic processes that result in proton accumulation in the cell and inability of VHA-6 to export these protons, because the pH gradient has become too steep or because of some unknown regulatory pathway involving perhaps trafficking or subunit disassembly. In most acid-secreting mammalian systems, proton pumping requires the activity of apical K+ and Cl− channels (such as KCNE2 and CFTR); whether this holds true in worms as well is under investigation. Finally, protons that have been pumped into the lumen work to allow nutrient absorption though proton-coupled uptake pathways such as the H+-dipeptide symporter OPT-2. This is a representative, rather than an exhaustive, depiction of the transporters that function in defecation.

Text mining of the figure suggests these Caenorhabditis elegans genes: pbo-5, pbo-4, inx-16, nhx-2, vha-6
